Jak/STAT pathway
Natural compounds targeting major cell signaling pathways: a novel paradigm for osteosarcoma therapy. Pablo Angulo, et al. J Hematol Oncol. 2017;10:10. PMC5219787, Fig. 7

Jak/STAT pathway. The corresponding cytokine or growth factor ligand binds to the cell surface receptor prompting activated JAK2 protein to phosphorylate tyrosine residues in the cytoplasmic domain of the receptor. More so, JAK2 also phosphorylates recruited signal transducer and activator of transcription (STAT) which results in STAT dimerization via conserved Src homology 2 (SH2) domains. STAT dimers then translocate to the nucleus where they induce transcription of target genes. In addition, JAK acts as a docking site for SH2 containing adapter proteins including Src homology 2 domain-containing phosphatase 2 (SHP2), growth factor receptor bound protein-2 (GRB2), and Src homology 2 domain-containing transforming protein (SHC). GRB2 which is associated with Son of Sevenless (SOS) can bind the tyrosine phosphorylated receptor directly or indirectly by way of the Src homology 2 domain-containing protein (SHC). This binding results in the translocation of SOS to the membrane. At the membrane, SOS exchanges GDP for GTP on Ras guanine nucleotide-binding proteins. Ras-GTP can then activate MAPK cascade. Aside from RAS, JAK/STAT also interacts with PI3 and AKT pathways []. Under normal conditions gene expression is regulated by negative feedback mechanisms including the production of the negative regulator suppressors of cytokine signaling (SOCS)
